Cofactor and Prosthetic Group Biosynthesis, One Carbon pool by folate in Pseudomonas putida KT2440
Subsystem of iJN1463, a genome-scale metabolic model of Pseudomonas putida KT2440. It holds 7 reactions and 11 genes.

1. Methylenetetrahydrofolate dehydrogenase (NADP) (MTHFD), EC 1.5.1.5
   5,10-Methylenetetrahydrofolate + NADP+ <-> 5,10-Methenyltetrahydrofolate + NADPH  (cytosol)
   Genes: folD-I or folD-II

2. Methenyltetrahydrofolate cyclohydrolase (MTHFC), EC 3.5.4.9, 1.5.1.15
   H2O + 5,10-Methenyltetrahydrofolate <-> 10-Formyltetrahydrofolate + H+  (cytosol)
   Genes: folD-II or folD-I

3. Formyltetrahydrofolate deformylase (FTHFD), EC 3.5.1.10
   10-Formyltetrahydrofolate + H2O -> Formate + H+ + 5,6,7,8-Tetrahydrofolate  (cytosol)
   Genes: purU-I or purU-II or purU-III

4. Tetrahydrofolate aminomethyltransferase (THFAT), EC 2.1.2.10
   H2O + 5,10-Methenyltetrahydrofolate -> 5-Formyltetrahydrofolate + H+  (cytosol)
   Genes: glyA-II or glyA-I

5. 5 formethyltetrahydrofolate cyclo ligase (FTHFCL), EC 6.3.3.2
   5-Formyltetrahydrofolate + ATP -> ADP + 5,10-Methenyltetrahydrofolate + Phosphate  (cytosol)
   Genes: fau

6. Aminomethyltransferase (FOMETRi), EC 2.1.2.10
   5-Formyltetrahydrofolate + H+ -> H2O + 5,10-Methenyltetrahydrofolate  (cytosol)
   Genes: gcvT-I or gcvT-II

7. 5,10-methylenetetrahydrofolate reductase (NADH) (MTHFR2), EC 1.5.1.20
   2 H+ + 5,10-Methylenetetrahydrofolate + NADH -> 5-Methyltetrahydrofolate + NAD+  (cytosol)
   Genes: metF

Genes: fau, purU-I, purU-II, purU-III, folD-II, folD-I, metF, glyA-II, glyA-I, gcvT-I, gcvT-II